Caption: Schematic diagram of synthetic lethal therapy involving RAP and DFS. RAP effectively halts the growth and metabolism of C. albicans by suppressing mTOR, ultimately leading to the death of the yeast. Concurrently, HDA1 activation fosters hyphae development. Meanwhile, DFS restricts the cellular iron supply, inhibiting the transcription of YPT72, and causing vacuole disruption. This disruption triggers amino acid metabolism disorders and further compromises the function and quantity of ribosomes, resulting in an inability to produce functional proteins necessary for hyphae development and thus inhibiting hyphae growth. Additionally, DFS inhibits the vesicle transport pathway, which is responsible for hyphae polarization, further hindering hyphae development. The suppression of the two‐phase morphology of C. albicans prevents it from evading the lethal effects of drugs and immune cells through morphological transformation
Paper: Synthetic Lethal Therapy Based on Dimorphism for Systemic Infection of Drug‐Resistant Candida albicans
. Yang Gao, et al. Adv Sci (Weinh). 2026 Feb;13(11). PMC12931174, F1
Pathway figure: Synthetic lethal therapy involving RAP and DFS
